GenMAPP Diagram of Cell Cycle Pathway Genes Regulated by Luteolin in E2-Treated MCF-7 Cells
Luteolin Regulation of Estrogen Signaling and Cell Cycle Pathway Genes in MCF-7 Human Breast Cancer Cells. Barry M. Markaverich, et al. Int J Biomed Sci. 2011 Jun;7(2):101-111. PMC3127207, F4

GenMAPP Diagram of Cell Cycle Pathway Genes Regulated by Luteolin in E2-Treated MCF-7 Cells. MCF-7 cells were treated with for 5 hours with EtOH vehicle, estradiol (5 nM), luteolin (17.5 μM) or estradiol + luteolin in 2 μL of EtOH. Three separate RNA sets for each group were analyzed by Affymetrix HG-U133 PLUS 2.0 human microarray chips. D-Chip output was analyzed by GenMAPP to generate the diagram. Estradiol regulated genes (dotted or dashed) were determined by comparison of the expression in estradiol treated groups relative to the EtOH controls. Luteolin regulated genes were determined by comparison of the estradiol treated group to the estradiol + luteolin treated group. Significantly (p<0.05) upregulated genes are shaded (luteolin) or dotted (estradiol) and significantly (p<0.05) down-regulated genes are in gray (luteolin) or dashed (estradiol). Table numerically summarizes these results.

Automatic matches of the figure's words to Homo sapiens gene names (unchecked): CDC25C, PCNA, CDC25B, CCNB1, CDC25A, CCNB2, GSK3B, CCNE2, CCND3, CCNA1, CCNH, CCNB3, CCND2, CCNE1, CCNA2, CDK2, PLK1, CDK4, CDK6, CDC6, ABL1, WEE1, RB1, SKP2, RBL1, CDC7, TFDP1
